Organism: Homo sapiens
Source: HPA subcellular, additional location

Members (3):
- KATNB1, SLC38A6, TMEM237

Category: Microtubules;Plasma membrane